TMEM39A (Homo sapiens): relations recorded in Comparative Toxicogenomics Database

TMEM39A is affected by 17beta-hydroxy-5alpha-androstan-3-one [PMID 29581250]; 2,2',4,4'-Tetrabromodiphenyl ether [PMID 19095052]; Copper [PMID 20971185]; Delta(9)-tetrahydrocannabinol [PMID 29691375]; N(alpha)-methyl-L-tryptophan [PMID 31054353]; aflatoxin B1 [PMID 27153756]; atrazine [PMID 22378314]; benzene [PMID 19162166]; copper(II) sulfate [PMID 19549813]; cyclosporin A [PMID 20106945, 21632981, 25270620, 25562108, 27989131]; diuron [PMID 35967413]; doxorubicin [PMID 29803840]; genistein [PMID 26865667]; methylmercury chloride [PMID 28001369]; pinostrobin [PMID 37164308]; potassium chromate [PMID 22714537]; sodium arsenite [PMID 28595984, 34032870]; sulindac [PMID 11906190]; testosterone [PMID 33359661]; tunicamycin [PMID 22378314]; valproic acid [PMID 17292431, 23179753, 25979313, 27188386].